gpr137ba (ZFIN:ZDB-GENE-100721-1)
Organism: Danio rerio
Type: Gene Ontology causal activity model

Annotated activities:
- gpr137ba acts causally upstream of or within bone remodeling [PMID 31173907]